Ortholog: ATP-binding cassette, subfamily B, multidrug efflux pump
KEGG ortholog K18889
Symbol: mdlA, smdA

[Pathways]
ABC transporters (map02010)

[Functional classification]
KEGG Orthology (KO) > Brite Hierarchies > Protein families: signaling and cellular processes > Transporters
Transporters > ABC transporters, eukaryotic type > ABCB (MDR/TAP) subfamily > ABCB-BAC subgroup

[Genes in model organisms]
Escherichia coli K-12 MG1655: mdlA
Bacillus subtilis subsp. subtilis 168: yheI, yknU
Synechocystis sp. PCC 6803: slr0615

[Cross-references]
COG: COG1132
TC: 3.A.1.106.5 3.A.1.106.13

[References]
Matsuo T et al. SmdAB, a heterodimeric ABC-Type multidrug efflux pump, in Serratia marcescens. J Bacteriol 190:648-54 (2008) doi:10.1128/JB.01513-07
Kobayashi N et al. Novel macrolide-specific ABC-type efflux transporter in Escherichia coli. J Bacteriol 183:5639-44 (2001) doi:10.1128/JB.183.19.5639-5644.2001
